Disease: Actinomycosis
KEGG disease H01325
Category: Bacterial infectious disease

Actinomycosis is an uncommon chronic granulomatous infection caused by several members of the order Actinomycetales, most notably, Actinomyces israelii. Additional species that are established but less common causes of actinomycosis include A. naeslundii/viscosus complex, A. odontolyticus, A. meyeri and A. gerencseriae.

## Pathogens
  Actinomyces israelii
  Actinomyces naeslundii
  Actinomyces viscosus
  Actinomyces odontolyticus
  Actinomyces meyeri
  Actinomyces gerencseriae

## Drugs
  Tetracycline hydrochloride
  Doxycycline
  Doxycycline hyclate
  Doxycycline calcium
  Minocycline hydrochloride
  Demeclocycline hydrochloride
  Penicillin G potassium
  Penicillin G sodium

## Classification
  Human diseases in ICD-11 classification > 01 Certain infectious or parasitic diseases > Other bacterial diseases > 1C10  Actinomycosis
  Genome-based classification of infectious diseases > Bacterial infections > Infections caused by actinobacteria

## Cross-references
  ICD-11: 1C10
  MeSH: D000196
  MedlinePlus: 000599

## References
  Yildiz O and Doganay M. Actinomycoses and Nocardia pulmonary infections. Curr Opin Pulm Med 12:228-34 (2006) doi:10.1097/01.mcp.0000219273.57933.48
  Vidakovic B et al. Actinomycosis of the cheek. Srp Arh Celok Lek 142:472-5 (2014) doi:10.2298/SARH1408472V
